7-cyano-7-deazaguanine biosynthesis in Nitrosomonas eutropha (strain DSM 101675 / C91 / Nm57)

Class: Purine metabolism

Member: 7-cyano-7-deazaguanine synthase, gene queC (Neut_0293), UniProt Q0AJ94, EC 6.3.4.20
  7-carboxy-7-carbaguanine + NH4(+) + 2 ATP => 7-cyano-7-carbaguanine + 2 AMP + 2 diphosphate + 2 H(+) [RHEA:27982]
  7-carboxy-7-carbaguanine + ATP + H(+) => 7-carboxyadenylyl-7-carbaguanine + diphosphate [RHEA:85175]
  7-carboxyadenylyl-7-carbaguanine + NH4(+) => 7-amido-7-carbaguanine + AMP + 2 H(+) [RHEA:85179]
  7-amido-7-carbaguanine + ATP => 7-iminomethyladenylyl-7-carbaguanine + diphosphate [RHEA:85183]
  7-iminomethyladenylyl-7-carbaguanine => 7-cyano-7-carbaguanine + AMP + H(+) [RHEA:85187]
  Cofactors: Zn(2+)
  Function: Catalyzes the ATP-dependent conversion of 7-carboxy-7-deazaguanine (CDG) to 7-cyano-7-deazaguanine (preQ(0)).
  Evidence for the pathway: by sequence model
